Organism: Mus musculus
Source: CORUM
Cell line: Nuclear extracts
Purification: coimmunoprecipitation; cosedimentation through density gradients; fluorescence microscopy
Reference: PMID 29867223

Subunits (6):
- Exosc10 (exosome component 10): Exosome component 10
- Eed (embryonic ectoderm development): Polycomb protein EED
- C1d (C1D nuclear receptor co-repressor): Nuclear nucleic acid-binding protein C1D
- Exosc5 (exosome component 5): Exosome complex component RRP46
- Ezh2 (enhancer of zeste 2 polycomb repressive complex 2 subunit): Histone-lysine N-methyltransferase EZH2
- Suz12 (SUZ12 polycomb repressive complex 2 subunit): Polycomb protein Suz12

Complex: MiCEE complex
MiCEE is a ncRNA-protein complex that binds the microRNA Mirlet7d. The complex mediates epigenetic silencing and tethers regulated genes to the perinucleolar region. Thus, is required for proper nucleolar organization.
Functions: gene silencing; nucleus; nucleolus organization
